MNXR181391: alcohol dehydrogenase [NAD(P)+]

Reaction: NADP(+) (MNXM5) + (S)-alpha-terpineol (MNXM734480) = decanal (MNXM7260) + NADPH (MNXM738702)
Not balanced or not checked.
EC numbers: 1.1.1.71 (alcohol dehydrogenase [NAD(P)(+)])

The same reaction in each source database:
- ModelSEED rxn36057 (alcohol dehydrogenase [NAD(P)+]; ALCOHOL-DEHYDROGENASE-NADP+-RXN.c.metaexp.CPD-4887_CPD-8490_NADP_NADPH; alcohol dehydrogenase [NAD(P)]; alcohol:NAD(P)+ oxidoreductase; aldehyde reductase (NADPH/NADH); retinal reductase): NADP + 3 H+ + (L)-alpha-Terpineol = NADPH + Decanal
